Raf activation signaling (through Grb2 and Sos) ( JAK-STAT pathway and regulation pathway Diagram )

Organism: Homo sapiens
Source: INOH (Pathway Commons 12) IEV_0000602

References, PMID: 15541651, 12461567, 15220003

Steps in order:

(1) Binding
Reaction: Grb2 + Sos → Grb2:Sos {form 1}
Takes place in: plasma membrane (extrinsic to internal side of plasma membrane)
Where:
  Grb2: family of Homo sapiens GRB2; Caenorhabditis elegans sem-5; Drosophila melanogaster drk; Mus musculus Grb2; Xenopus laevis grb2.L
  Sos: family of Homo sapiens SOS1, SOS2; Caenorhabditis elegans sos-1; Drosophila melanogaster Sos
  Grb2:Sos {form 1} = complex of Grb2, Sos
References, PMID: 15541651, 12461567, 15220003
Followed by: step 2

(2) Gdp-gtp exchange
Reaction: Ras-GDP → Ras-GTP
Takes place in: plasma membrane
Regulated by: Sos [plasma membrane (extrinsic to internal side of plasma membrane)]
Where:
  Ras-GDP = complex of Ras, GDP
  Ras: family of Homo sapiens KRAS, HRAS, NRAS; Caenorhabditis elegans let-60; Drosophila melanogaster Ras85D
  Ras-GTP = complex of Ras, GTP
References, PMID: 15541651, 12461567, 15220003
Followed by: step 3

(3) Activation
Reaction: Raf → Raf_act
Takes place in: plasma membrane (extrinsic to internal side of plasma membrane)
Regulated by: Ras-GTP [plasma membrane]
Where:
  Raf: family of Homo sapiens RAF1, BRAF, ARAF; Caenorhabditis elegans lin-45; Drosophila melanogaster Raf
  Raf_act: family of Homo sapiens RAF1, BRAF, ARAF; Caenorhabditis elegans lin-45; Drosophila melanogaster Raf
References, PMID: 15541651, 15221855, 12461567, 15220003

Genes (9): ARAF, BRAF, GRB2, HRAS, KRAS, NRAS, RAF1, SOS1, SOS2
Drosophila melanogaster genes: Raf, Ras85D, Sos, drk
Mus musculus genes: Grb2
Caenorhabditis elegans genes: let-60, lin-45, sem-5, sos-1
Xenopus laevis genes: grb2.L